enabled by cpamd8 Drer
Organism: Danio rerio
Type: Gene Ontology causal activity model

Activities:
1. activity of cpamd8 [mutant phenotype: PMID 32274568]
   is causally upstream of or within collagen fibril organization [mutant phenotype: PMID 32274568]
2. activity of cpamd8 [mutant phenotype: PMID 32274568]
   is causally upstream of or within camera-type eye morphogenesis [mutant phenotype: PMID 32274568]
Other statements:
- camera-type eye morphogenesis
- collagen fibril organization
- cpamd8
- molecular_function

Gene products: cpamd8